actinin-like protein
KEGG ortholog K13978
Symbol: ACTNL

## Pathways
  Amoebiasis (map05146)

## References
  Dey I et al. Identification and characterization of a cyclooxygenase-like enzyme from Entamoeba histolytica. Proc Natl Acad Sci U S A 100:13561-6 (2003) doi:10.1073/pnas.1835863100
